barban
Homo sapiens, Comparative Toxicogenomics Database, MeSH C004359

Barban affects the activity of protein:
- TP53 (PMID 35435491)
